MNXR167524: reaction in the MetaNetX namespace

Reaction: hexadecanoate (MNXM108) + 2-(9Z-octadecenoyl)-sn-glycero-3-phosphocholine (MNXM1364346) + H(+) (MNXM1) = 1-hexadecanoyl-2-(9Z-octadecenoyl)-sn-glycero-3-phosphocholine (MNXM1108429) + H2O (WATER)
Mass and charge balanced.

The same reaction in each source database:
- Rhea 38783: 1-hexadecanoyl-2-(9Z-octadecenoyl)-sn-glycero-3-phosphocholine + H2O = 2-(9Z-octadecenoyl)-sn-glycero-3-phosphocholine + hexadecanoate + H(+)
